lenvatinib
Rattus norvegicus, Comparative Toxicogenomics Database, MeSH C531958

Lenvatinib results in decreased expression of protein:
- mt-Co1, Cpt1b, Cpt2, Slc22a5, Slc25a20, Uqcrc2 (PMID 35788046)
- Lonp1, Sdhb, Ucp2 (PMID 34019861)

Lenvatinib results in decreased expression of mRNA:
- Cpt1a, Cpt1b, Cpt2, Slc22a5, Slc25a20 (PMID 35788046)
- Cat, Nfe2l2, Ucp2 (PMID 34019861)

Lenvatinib results in increased expression of mRNA:
- Dnm1l, Fis1, Map3k5, Mapk8, Opa1, Sod2 (PMID 34019861)

Lenvatinib affects the expression of protein:
- Atp5f1a, Cdkn1a, mt-Co1, Ndufb8, Uqcrc2 (PMID 34019861)

Lenvatinib affects the expression of mRNA:
- Mfn1, Mfn2, Nrf1 (PMID 34019861)

Effects on cell and tissue processes:
- lenvatinib results in increased ATP metabolic process, in Myoblasts, Cardiac, Cell Line (PMID 34019861)
- [lenvatinib results in increased ATP metabolic process] which results in decreased abundance of Adenosine Triphosphate, in Myoblasts, Cardiac, Cell Line (PMID 34019861)
- lenvatinib affects carnitine metabolic process, in Muscle, Skeletal (PMID 35788046)
- [lenvatinib affects carnitine metabolic process] which results in decreased abundance of Carnitine, in Muscle, Skeletal (PMID 35788046)
- lenvatinib affects mitochondrial DNA metabolic process, in Myoblasts, Cardiac, Cell Line (PMID 34019861)
- lenvatinib results in increased negative regulation of cell population proliferation, in Myoblasts, Cardiac, Cell Line (PMID 34019861)
- lenvatinib results in increased negative regulation of mitochondrial membrane potential, in Myoblasts, Cardiac, Cell Line (PMID 34019861)
- lenvatinib results in increased protein oxidation, in Myoblasts, Cardiac, Cell Line (PMID 34019861)
